A mathematical model

Component R
  values: R = 0.5 ng ml, h = 12 first order rate constant, c = 100 ng ml hr, b1 = 1.29 first order rate constant
  d(R)/dtime = (c - h * T) * (1 - H) - b1 * R
  x = T - c / h
  H = {1 if x > 0; otherwise 0}
Component L
  values: L = 22 ng ml, g1 = 10 first order rate constant, b2 = 0.97 first order rate constant
  d(L)/dtime = g1 * R - b2 * L
Component T
  values: T = 15 ng ml, g2 = 0.7 first order rate constant, b3 = 1.39 first order rate constant
  d(T)/dtime = g2 * L - b3 * T

This is Hypothalamic regulation of pituitary secretion of luteinizing hormone. II. Feedback control of gonadotropin secretion (CellML model, repository ModelEngineering/ExplorerSB).

Publication: PMID 6986927

This model is valid CellML and runs in PCEnv, OpenCell and COR. The units have been checked and are consistent. The model itself runs to reproduce published results within a margin of error, which was judged to be acceptable, as the model authors explicitly state that the figures reproduced in the paper are only representative of the actual results.
ABSTRACT: A general mathematical model describing the biochemical interactions of the hormones luteinizing hormone releasing hormone (LHRH), luteinizing hormone (LH) and testosterone (T) in the male is presented. The model structure consists of a negative feedback system of three ordinary differential equations, in which the qualitative behavior is either a stable constant equilibrium solution or oscillatory solutions. A specific realization of the model is used to describe the experimental observations of pulsatile hormone release, its experimental suppression, the onset of puberty, the effects of castration, and several other qualitative and quantitative results. This model is presented as a first step in understanding the physicochemical interactions of the hypothalamic-pituitary-gonadal axis.
The original paper reference is cited below:
Hypothalamic regulation of pituitary secretion of luteinizing hormone. II. Feedback control of gonadotropin secretion, William R. Smith, 1980, Bulletin of Mathematical Biology, 42, 57-78. PubMed ID: 6986927